Curated chemical-gene interactions, Comparative Toxicogenomics Database
Organism: Gallus gallus

Interactions in context:
- RAD54L protein affects the susceptibility to the compound (PMID 32169435)
- XRCC6 protein affects the susceptibility to the compound (PMID 32169435)

Effects on cell and tissue processes:
- [RAD54L protein affects the susceptibility to the compound] which results in increased apoptotic process, in Lymphocytes, Cell Line, Tumor (PMID 32169435)
- [XRCC6 protein affects the susceptibility to the compound] which results in increased apoptotic process, in Lymphocytes, Cell Line, Tumor (PMID 32169435)
- the compound results in decreased cellular metabolic process, in Lymphocytes, Cell Line, Tumor (PMID 32169435)
- RAD54L protein affects the reaction [the compound results in decreased cellular metabolic process], in Lymphocytes, Cell Line, Tumor (PMID 32169435)
- XRCC6 protein affects the reaction [the compound results in decreased cellular metabolic process], in Lymphocytes, Cell Line, Tumor (PMID 32169435)
- the compound results in increased cellular response to DNA damage stimulus, in Lymphocytes, Cell Line, Tumor (PMID 32169435)
- [the compound results in increased cellular response to DNA damage stimulus] which results in increased abundance of H2AX protein, in Lymphocytes, Cell Line, Tumor (PMID 32169435)
- [the compound results in increased cellular response to DNA damage stimulus] which results in increased site of double-strand break, in Lymphocytes, Cell Line, Tumor (PMID 32169435)
- RAD54L protein affects the reaction [[the compound results in increased cellular response to DNA damage stimulus] which results in increased abundance of H2AX protein], in Lymphocytes, Cell Line, Tumor (PMID 32169435)
- RAD54L protein affects the reaction [[the compound results in increased cellular response to DNA damage stimulus] which results in increased site of double-strand break], in Lymphocytes, Cell Line, Tumor (PMID 32169435)
- XRCC6 protein affects the reaction [[the compound results in increased cellular response to DNA damage stimulus] which results in increased abundance of H2AX protein], in Lymphocytes, Cell Line, Tumor (PMID 32169435)
- XRCC6 protein affects the reaction [[the compound results in increased cellular response to DNA damage stimulus] which results in increased site of double-strand break], in Lymphocytes, Cell Line, Tumor (PMID 32169435)
- [XRCC6 protein affects the susceptibility to the compound] which affects DNA topoisomerase type II (double strand cut, ATP-hydrolyzing) complex, in Lymphocytes, Cell Line, Tumor (PMID 32169435)
- the compound results in increased site of double-strand break, in Lymphocytes, Cell Line, Tumor (PMID 32169435)

Compound: Luteolin (MeSH D047311)
